A pathway in Homo sapiens.

How the pathway is wired:
- GTP => cPMP + MoCD type A (catalysed by (MOCS1A, MOCS1AB))
- cPMP => MPT + MoCD type B (catalysed by (MOCS2A, MOCS2B))
- MPT => MPT-AMP + MoCD type C (catalysed by Gephyrin (G domain) (GPHN); PMID 15504727)
- MPT-AMP => Moco + MoCD type C (catalysed by Gephyrin (E domain) (GPHN); PMID 15504727)
- Moco binds Sulfite oxidase (SUOX):Moco complex (modified by Sulfite oxidase (SUOX))
- Moco binds Amidoxime reducing component (MTARC2):Moco complex (bound by Amidoxime reducing component (MTARC2))
- Moco binds Xanthine oxidase (XDH):Moco complex (bound by Xanthine oxidase (XDH); linked disease: Xanthinuria type I; Xanthinuria type II)
- Moco binds Aldehyde oxidase (AOX1):Moco complex (bound by Aldehyde oxidase (AOX1))
- Sulfite => Sulfate (catalysed by Sulfite oxidase (SUOX):Moco complex; linked disease: Sulphite oxidase deficiency)
- R=N-OH => R-NH (catalysed by Amidoxime reducing component (MTARC2):Moco complex)
- Xanthine => urate (catalysed by Xanthine oxidase (XDH):Moco complex; Rhea 16670)
- R-H => R-OH (catalysed by Aldehyde oxidase (AOX1):Moco complex)

Members (7): SUOX, GPHN, MOCS1, MTARC2, XDH, AOX1, MOCS2

Compounds: cPMP, Moco, R=N-OH, MPT, GTP, Sulfite, Xanthine, MPT-AMP, Sulfate, R-NH, urate, R-H, R-OH

This is the pathway: Molybdenum cofactor (Moco) biosynthesis
Organism: Homo sapiens. WikiPathways WP4507.
Classified as: molybdenum cofactor deficiency pathway; molybdenum cofactor deficiency type C; altered molybdenum cofactor biosynthetic pathway; molybdenum cofactor deficiency type B; xanthinuria  type I pathway; xanthinuria type II pathway; molybdenum cofactor deficiency; molybdenum cofactor biosynthetic pathway; xanthinuria

This pathway visualises the Moco biosynthesis, which is used as a cofactor for several enzymes.
Several diseases (MoCD type A, B and C) are clinically very similar to sulphite oxidase (SO) deficiency (see WP4504 for the pathway related to SO-deficiency).
This pathway was inspired by Chapter 12 of the book of Blau (ISBN 3642403360 (978-3642403361)).

Notes on components:
- MPT: AKA metal-binding pterin
- MPT-AMP: AKA adenylylated MPT
Literature for components:
- MPT-AMP: PMID 15504727
References:
- Nenad Blau et al. (2014) 'Physician's Guide to the Diagnosis, Treatment, and Follow-Up of Inherited Metabolic Diseases' Springer-Verlag Berlin Heidelberg. ISBN 9783642403361
- Schwarz G (2005) Molybdenum cofactor biosynthesis and deficiency. Cell Mol Life Sci. PMID 16261263
- Llamas A et al. (2004) Synthesis of adenylated molybdopterin: an essential step for molybdenum insertion. J Biol Chem. PMID 15504727
- Simon Julius Mayr et al. (2018) Alternative splicing of bicistronic MOCS1 defines a novel mitochondrial protein maturation mechanism https://doi.org/10.1101/429183. DOI 10.1101/429183